Benzimidazole
KEGG compound C02009

Properties
Formula: C7H6N2
Exact mass: 118.0531
Mol weight: 118.14

Cross-references
CAS: 51-17-2
PubChem: 5105
PDB-CCD: BZI[PDBj]
NIKKAJI: J2.303E
